Organism: Streptomyces coelicolor A3(2)
Source: Abasy Atlas
Method: natural decomposition of the regulatory network into locally independent modules

Genes:
- SCO3133
- SCO5999
- SCO7000
- aceB
- tam

Regulatory module: Module M16.5: tricarboxylic acid cycle
Enriched processes: tricarboxylic acid cycle (GO:0006099, q = 4.3e-03)
